Dlg1 (MGI:MGI:107231)
Organism: Mus musculus
Type: Gene Ontology causal activity model

Annotated activities:
- Dlg1 has kinase binding [PMID 21119615]
- Dlg1 has molecular adaptor activity; occurs in T cell [PMID 15699074]
- Dlg1 acts causally upstream of or within negative regulation of T cell proliferation [PMID 17724087]
- Dlg1 acts causally upstream of or within T cell activation [PMID 17187070]
- Dlg1 acts causally upstream of or within lens development in camera-type eye (results in development of lens anterior epithelium) [PMID 14645510]
- Dlg1 acts causally upstream of or within amyloid precursor protein metabolic process [PMID 17301176]
- Dlg1 acts causally upstream of or within smooth muscle tissue development (results in development of ureter) [PMID 17172448]
- Dlg1 acts causally upstream of or within ureteric bud development (results in development of ureter) [PMID 17435047]
- Dlg1 acts causally upstream of or within negative regulation of epithelial cell proliferation (occurs in lens equatorial epithelium) [PMID 14645510]
- Dlg1 acts causally upstream of or within peristalsis (occurs in ureter) [PMID 17172448]
- Dlg1 acts causally upstream of or within lens development in camera-type eye (results in development of lens equatorial epithelium) [PMID 14645510]
- Dlg1 acts causally upstream of or within positive regulation of cell population proliferation [PMID 17435047]
- Dlg1 acts causally upstream of or within negative regulation of epithelial cell proliferation (occurs in lens anterior epithelium) [PMID 14645510]
- Dlg1 acts causally upstream of or within reproductive structure development (results in development of nephric duct of male, mesonephric portion) [PMID 17435047]
- Dlg1 acts causally upstream of or within embryonic skeletal system morphogenesis [PMID 11238884]
- Dlg1 acts causally upstream of or within membrane raft organization (occurs in T cell) [PMID 15699074]
- Dlg1 acts causally upstream of or within negative regulation of phosphatidylinositol 3-kinase/protein kinase B signal transduction [PMID 20448149]
- Dlg1 acts causally upstream of or within regulation of membrane potential [PMID 15277200]
- Dlg1 acts causally upstream of or within branching involved in ureteric bud morphogenesis (results in morphogenesis of ureter) [PMID 17172448]
- Dlg1 acts causally upstream of or within activation of protein kinase activity (occurs in T cell; input Mapk1) [PMID 17187070]
- Dlg1 acts causally upstream of or within intracellular protein localization (primary input Adam10) [PMID 17301176]
- Dlg1 acts causally upstream of or within intracellular protein localization (primary input Kcna5) [PMID 15277200]
- Dlg1 acts causally upstream of or within reproductive structure development (results in development of paramesonephric duct) [PMID 17435047]
- Dlg1 acts causally upstream of or within T cell cytokine production (occurs in T cell) [PMID 15699074]
- Dlg1 acts causally upstream of or within immunological synapse formation [PMID 15699074]
- Dlg1 acts causally upstream of or within hard palate development (results in development of hard palate) [PMID 17435047]
- Dlg1 acts causally upstream of or within positive regulation of actin filament polymerization [PMID 15699074]
- Dlg1 acts causally upstream of or within tissue morphogenesis [PMID 17172448]
- Dlg1 acts causally upstream of or within branching involved in ureteric bud morphogenesis [PMID 16105026]
- Dlg1 acts causally upstream of or within regulation of myelination [PMID 20448149]
- Dlg1 has protein binding; input Kcna5; occurs in heart ventricle [PMID 15277200]
- Dlg1 has protein binding; input Mpp2 [PMID 12351654]
- Dlg1 has protein binding; input Dlg3 [PMID 12351654]
- Dlg1 has protein binding; input Lrrc4 [PMID 16980967]
- Dlg1 has protein binding; input Adam10 [PMID 17301176]
- Dlg1 has protein binding; input Mapk1 [PMID 17187070]
- Dlg1 has protein binding; input Zap70 [PMID 15699074]
- Dlg1 has protein binding; input Cask [PMID 16105026]
- Dlg1 has protein binding; input Pten; occurs in myelinating Schwann cell; occurs in sciatic nerve [PMID 20448149]
- Dlg1 has protein binding; input Exoc4; occurs in neuron [PMID 19587293]
- Dlg1 has protein binding; input Cav3; occurs in heart ventricle [PMID 15277200]
- Dlg1 has protein binding; input Was [PMID 15699074]
- Dlg1 has protein binding; input Lck [PMID 15699074]
- Dlg1 has protein binding; input Nrcam [PMID 16882004]
- Dlg1 has protein binding; input Lrrc4b [PMID 16980967]
- Dlg1 has protein binding; input Lrrc4c [PMID 16980967]
Other statements:
- Dlg1 (located in basement membrane) [PMID 24191021]
- Dlg1 (located in basolateral plasma membrane (part of epithelial cell; part of colon epithelium)) [PMID 11238884]
- Dlg1 (located in basolateral plasma membrane) [PMID 21920314]
- Dlg1 (located in cell junction (part of embryo endoderm)) [PMID 21920314]
- Dlg1 (located in cell junction (part of embryo mesoderm)) [PMID 21920314]
- Dlg1 (located in cell projection membrane) [PMID 16621792]
- Dlg1 (located in cytosol) [GO_REF:0000008]
- Dlg1 (located in immunological synapse (part of T cell)) [PMID 15699074]
- Dlg1 (located in lateral plasma membrane (part of metanephros; part of epithelial cell)) [PMID 16105026]
- Dlg1 (located in membrane raft (part of T cell)) [PMID 15699074]
- Dlg1 (located in microvillus) [GO_REF:0000008]
- Dlg1 (located in neuromuscular junction (part of cell of skeletal muscle; part of quadriceps femoris muscle)) [PMID 9674605]
- Dlg1 (located in paranode region of axon) [GO_REF:0000008]
- Dlg1 (located in plasma membrane) [PMID 15277200]
- Dlg1 (located in postsynaptic density (part of CNS neuron (sensu Vertebrata); part of hippocampus)) [PMID 17301176]
- Dlg1 (located in synapse (part of photoreceptor layer; part of photoreceptor cell)) [PMID 16882004]